ModE2 regulon
Desulfovibrio vulgaris Hildenborough, RegPrecise 3

Biological process: Molybdopterin biosynthesis; Molybdenum homeostasis
Effector: Molybdenum
Regulator family: ModE
Regulator locus tag: DVU1561, DVU1759
Regulog: ModE2 - Desulfovibrionales
Regulator type: Transcription factor
Regulation mode: repressor
Size: 10 genes in 4 operons
Method: comparative genomics reconstruction; positions are relative to the first gene's start codon

Regulated operons:
Operon DVU1560-mop
  Site: GTTATGCAAGTCTGTGCATAAG at -111 (score 4.3)
  DVU1560: molybdopterin binding domain protein
  mop (DVU1559): aldehyde oxidase and xanthine dehydrogenase molybdopterin binding
Operon DVU2405
  Site: TCTATGTTTTTTCTGGCATATG at -332 (score 4.8)
  DVU2405: Alcohol dehydrogenase (EC 1.1.1.1); Acetaldehyde dehydrogenase (EC 1.2.1.10)
Operon DVU0586-fdnG-1-hybA
  Site: TGTGTGTTAATTGTAACATATT at -170 (score 4.6)
  DVU0586: hypothetical protein
  fdnG-1 (DVU0587): formate dehydrogenase, alpha subunit
  hybA (DVU0588): formate dehydrogenase, beta subunit
Operon fdnG-3-DVU2811-DVU2810-DVU2809
  Site: TATATGTTTTATTTAACCTACT at -333 (score 4.2)
  fdnG-3 (DVU2812): formate dehydrogenase, alpha subunit
  DVU2811: Formate dehydrogenase O beta subunit (EC 1.2.1.2)
  DVU2810: formate dehydrogenase formation protein FdhE, putative
  DVU2809: cytochrome c3
